Organism: Homo sapiens
Assembly: Homodimer

Components:
REL (Proto-oncogene c-Rel, UniProt Q04864), 2 copies

Evidence: biological system reconstruction evidence based on inference from background scientific knowledge used in manual assertion (ECO:0005547)
References: PMID 30205516, PMID 17072323

Complex: NF-kappaB DNA-binding transcription factor complex, c-Rel/c-Rel
Complex Portal accession: CPX-5836

Transcription factor that binds at kappa-B sites in the DNA of its target genes where it acts as a transcriptional activator. Present in almost all cell types and is the endpoint of a series of signal transduction events that are initiated by a vast array of stimuli related to many biological processes such as inflammation, immunity, differentiation, cell growth, tumorigenesis and apoptosis.

Properties: The NF-kappaB family consists of five proteins: p65 (RELA), RelB (RELB), c-Rel (REL), p50 (NFKB1), and p52 (NFKB2). Unlike the other subunits, NFKB1 and NFKB2 are synthesized as precursors (p105 and p100) which are proteolytically cleaved to p50 and p52, respectively. The NF-kappaB subunits, which form homo- and hetero-dimers via RHD domains, are kept inactive in the cytoplasm by inhibitor of kappaB proteins (IkappaB); phosphorylation and degradation of IkappaB through activation of the NF-kappaB signalling pathway leads to the translocation of NF-kappaB dimers into the nucleus.

Gene Ontology: positive regulation of transcription by RNA polymerase II (GO:0045944); NF-kappaB complex (GO:0071159); RNA polymerase II transcription regulatory region sequence-specific DNA binding (GO:0000977)